Regulator: NOP58 (NOP58 ribonucleoprotein)
Species: Homo sapiens
Database: CollecTRI2
Regulator class: candidate transcription cofactor
Content: signed links from curated resources and from text mining of abstracts (ExTRI2); counts in brackets are statements of an increase or a decrease

Activated targets (2):
- MAP1LC3C (microtubule associated protein 1 light chain 3 gamma): ExTRI2; PMID 35325342
- SNORD44 (small nucleolar RNA, C/D box 44): ExTRI2; PMID 25203660

Targets with no sign in the literature, given a positive sign by the database's default rules (2):
- SACK1A (scaffolding CK1 anchoring protein A): ExTRI2; PMID 31696213
- SNAI1 (snail family transcriptional repressor 1): ExTRI2; PMID 38087130
